Methyltestosterone
Homo sapiens, Comparative Toxicogenomics Database, MeSH D008777

Methyltestosterone results in increased expression of mRNA:
- GREB1, TFF1 (PMID 35307500)

Methyltestosterone results in increased activity of protein:
- AR (PMID 26867867)

Methyltestosterone results in increased expression of protein:
- ESR1 (PMID 38133387)

Methyltestosterone results in increased secretion of protein:
- KLK3 (PMID 20363314)

Methyltestosterone results in decreased activity of protein:
- SRD5A2 (PMID 17218080)

Interactions in context:
- [Methyltestosterone co-treated with Cholic Acids] affects the expression of ABCB11 mRNA (PMID 27344345)
- [Methyltestosterone co-treated with Cholic Acids] affects the expression of ABCB4 mRNA (PMID 27344345)
- [Methyltestosterone co-treated with Cholic Acids] affects the expression of ABCC3 mRNA (PMID 27344345)
- [Methyltestosterone co-treated with Cholic Acids] affects the expression of ABCG5 mRNA (PMID 27344345)
- [Methyltestosterone co-treated with Cholic Acids] affects the expression of ALAS1 mRNA (PMID 27344345)
- Methyltestosterone binds to and results in increased activity of AR protein (PMID 12730620, 20438827, 33049310)
- [Methyltestosterone co-treated with Cholic Acids] affects the expression of C3 mRNA (PMID 27344345)
- [Methyltestosterone co-treated with Cholic Acids] affects the expression of COL3A1 mRNA (PMID 27344345)
- Methyltestosterone inhibits the reaction [CYP19A1 protein affects the metabolism of Androstenedione] (PMID 12628686)
- Methyltestosterone inhibits the reaction [Tetrachlorodibenzodioxin results in increased activity of CYP1A1 protein] (PMID 18493746)
- [Methyltestosterone co-treated with Cholic Acids] affects the expression of CYP27A1 mRNA (PMID 27344345)
- [Methyltestosterone co-treated with Cholic Acids] affects the expression of CYP2C8 mRNA (PMID 27344345)
- [Methyltestosterone co-treated with Cholic Acids] affects the expression of CYP2E1 mRNA (PMID 27344345)
- [Methyltestosterone co-treated with Cholic Acids] affects the expression of DDIT3 mRNA (PMID 27344345)
- [Methyltestosterone co-treated with Cholic Acids] affects the expression of ERN1 mRNA (PMID 27344345)
- Methyltestosterone binds to and results in increased activity of ESR1 protein (PMID 25012808, 29162470, 33049310)
- Methyltestosterone promotes the reaction [ESR1 protein modified form binds to NCOA1 protein modified form] (PMID 23383871)
- Methyltestosterone promotes the reaction [ESR1 protein modified form binds to NRIP1 protein modified form] (PMID 23383871)
- Methyltestosterone binds to and results in increased activity of ESR2 protein (PMID 33049310)
- [Methyltestosterone co-treated with Cholic Acids] affects the expression of F9 mRNA (PMID 27344345)
- [Methyltestosterone co-treated with Cholic Acids] affects the expression of FDPS mRNA (PMID 27344345)
- [Methyltestosterone co-treated with Cholic Acids] affects the expression of FETUB mRNA (PMID 27344345)
- [Methyltestosterone co-treated with Cholic Acids] affects the expression of GADD45A mRNA (PMID 27344345)
- [Methyltestosterone co-treated with Cholic Acids] affects the expression of IL1RL1 mRNA (PMID 27344345)
- [Methyltestosterone co-treated with Cholic Acids] affects the expression of IL1RN mRNA (PMID 27344345)
- [Methyltestosterone co-treated with Cholic Acids] affects the expression of JUN mRNA (PMID 27344345)
- [Methyltestosterone co-treated with Cholic Acids] affects the expression of KLF6 mRNA (PMID 27344345)
- [Methyltestosterone co-treated with Cholic Acids] affects the expression of KNG1 mRNA (PMID 27344345)
- [Methyltestosterone co-treated with Cholic Acids] affects the expression of LRP5 mRNA (PMID 27344345)
- [Methyltestosterone co-treated with Cholic Acids] affects the expression of LSS mRNA (PMID 27344345)
- [Methyltestosterone co-treated with Cholic Acids] affects the expression of MAFF mRNA (PMID 27344345)
- [Methyltestosterone co-treated with Cholic Acids] affects the expression of MET mRNA (PMID 27344345)
- Methyltestosterone binds to and results in increased activity of NR1I2 protein (PMID 33049310)
- [Methyltestosterone co-treated with Cholic Acids] affects the expression of PAPSS2 mRNA (PMID 27344345)
- [Methyltestosterone co-treated with Cholic Acids] affects the expression of PRKCA mRNA (PMID 27344345)
- [Methyltestosterone co-treated with Cholic Acids] affects the expression of PTGS2 mRNA (PMID 27344345)
- [Methyltestosterone co-treated with Cholic Acids] affects the expression of RXRA mRNA (PMID 27344345)
- [Methyltestosterone co-treated with Cholic Acids] affects the expression of SCARB1 mRNA (PMID 27344345)
- [Methyltestosterone co-treated with Cholic Acids] affects the expression of SDC1 mRNA (PMID 27344345)
- [Methyltestosterone co-treated with Cholic Acids] affects the expression of SERPIND1 mRNA (PMID 27344345)
- Methyltestosterone inhibits the reaction [SLC22A2 protein results in increased uptake of 4-(4-dimethylaminostyryl)-1-methylpyridinium] (PMID 21599003)
- [Methyltestosterone co-treated with Cholic Acids] affects the expression of SLC22A7 mRNA (PMID 27344345)
- [Methyltestosterone co-treated with Cholic Acids] affects the expression of SLC51B mRNA (PMID 27344345)
- [Methyltestosterone co-treated with Cholic Acids] affects the expression of TNFSF10 mRNA (PMID 27344345)
- [Methyltestosterone co-treated with Cholic Acids] affects the expression of VCAM1 mRNA (PMID 27344345)
